# SS18L1
Organism: Homo sapiens

Complexes listed under this subunit:
Cohesin complex, incomplete (Rec8, Crest/Ss18I1): SS18L1, REC8 [Compleat; PMID 15870106]
Cohesin complex, incomplete (Sycp2, Crest/Ss18I1): SS18L1, SYCP2 [Compleat; PMID 15870106]
Cohesin complex, incomplete (Sycp1, Crest/Ss18I1, Rec8): SS18L1, REC8, SYCP1 [Compleat; PMID 15870106]